Reduced, feeding 1
Key event 587, AOP-Wiki

Level of organisation: Individual
Component: process feeding behavior (NBO:0000079), action decreased
Upstream events: Reduced, swimming speed
Downstream events: Increased, predation; Reduced, survival

Part of:
- Sodium channel inhibition leading to reduced survival (AOP 91, as adverse outcome)
- Ether-a-go-go (ERG) voltage-gated potassium channel inhibition leading to reduced survival (AOP 95, as key event)

How it is measured or detected:
Depending upon the organism and situation (lab or field), feeding rates may be determined by video (e.g., Nassef et al., 2010), fecal egestion (e.g., Bernot et al., 2005), or stomach contents (review by Cortes 1997).

References:
Bernot, R.J., Kennedy, E.E., and Lamberti, G.A. 2005. Effects of ionic liquids on the survival, movement, and feeding behavior of the freshwater snail, Physa acuta. Environmental Toxicology and Chemistry 24:1759-1765.
Cortés, E. 1997. A critical review of methods of studying fish feeding based on analysis of stomach contents: application to elasmobranch fishes. Canadian Journal of Fisheries and Aquatic Sciences 54:726-738.
Nassef, M., Matsumoto, S., Seki, M., Khalil, F., Kang, I.J., Shimasaki, Y., Oshima, Y., and Honjo, T. 2010b. Acute effects of triclosan, diclofenac and carbamazepine on feeding performance of Japanese medaka fish (Oryzias latipes). Chemosphere 80:1095-1100.